Relations of Homo sapiens RNU7-113P in Comparative Toxicogenomics Database, through Pathway Commons

RNU7-113P is affected by Glyphosate [PMID 28711546].